Curated chemical-gene interactions, Comparative Toxicogenomics Database
Organism: Bos taurus

The compound binds to protein:
- ADRA1A (PMID 9294627)

Compound: Doxazosin (MeSH D017292)
